Divergent pathways of surfactant protein C maturation for disease-associated isoforms
Divergent pathways of surfactant protein C maturation for disease-associated isoforms. Sarah Bui, et al. J Biol Chem. 2026 Mar;302(3). PMC12992958, F8

WT surfactant protein C (SP-C) undergoes ordered trafficking through the Golgi and trans-Golgi network (TGN), where a furin-like proprotein convertase mediates initial C-terminal cleavage prior to routing through multivesicular bodies to lamellar bodies for maturation and secretion. In contrast, the disease-associated SP-CI73T mutant diverges early from this pathway (denoted by asterisk; ∗), and accumulates at the plasma membrane. SP-C, surfactant protein C
